probable major facilitator superfamily (MFS) transporter probable MFS transporter (PA1282)

Organism: Pseudomonas aeruginosa PAO1
Location: Cytoplasmic Membrane
General function: transmembrane transport